# DNAH10
Type: protein
Organism: Homo sapiens
Identifier: Q8IVF4
Protein name: Dynein axonemal heavy chain 10

Curated causal relations that act on it:
TGFB1 (Transforming growth factor beta-1 proprotein) represses the expression of DNAH10 by transcriptional regulation (indirect).
  Evidence (PMID 31836722; Homo sapiens, keratinocyte): The protein expression of DNAH10 was assessed by Western blot analysis after stimulation of primary keratinocytes (P4) with inflammatory cytokine TNFα or growth factor TGF-β1 and their combination (Fig. 5C). Treatment with TNFα, TGF-β1, and their combination down regulated the expression of DNAH10 in keratinocytes after a 24-h-stimulation.

TNF (Tumor necrosis factor) represses the expression of DNAH10 by transcriptional regulation (indirect).
  Evidence (PMID 31836722; Homo sapiens, keratinocyte): The protein expression of DNAH10 was assessed by Western blot analysis after stimulation of primary keratinocytes (P4) with inflammatory cytokine TNFα or growth factor TGF-β1 and their combination (Fig. 5C). Treatment with TNFα, TGF-β1, and their combination down regulated the expression of DNAH10 in keratinocytes after a 24-h-stimulation.